microRNA 143
KEGG ortholog K17023
Symbol: MIR143

## Pathways
- MicroRNAs in cancer (map05206)

## Functional classification
- KEGG Orthology (KO) > Brite Hierarchies > RNA family > Non-coding RNAs
- Non-coding RNAs > Other eukaryotic RNA > Micro RNA

## Genes in model organisms
- Homo sapiens (human): MIR143
- Mus musculus (house mouse): Mir143
- Rattus norvegicus (rat): Mir143

## References
- Ma Q et al. MicroRNA-143 inhibits migration and invasion of human non-small-cell lung cancer and its relative mechanism. Int J Biol Sci 9:680-92 (2013) doi:10.7150/ijbs.6623
